A human disease entry

## Genes
(DTDP1A) SMOC2 (SPARC related modular calcium binding 2)
(DTDP1B) VPS4B (vacuolar protein sorting 4 homolog B)
(DTDP1C) SSUH2 (ssu-2 homolog)
(DTDP2) DSPP (dentin sialophosphoprotein)

## Pathways
ECM-receptor interaction (hsa04512)
Integrin signaling (hsa04518)

## Networks
Integrin signaling (nt06548)

The disease described above: Dentin dysplasia
KEGG disease H02348
Category: Congenital malformation

Dentin dysplasia (DD/DTDP) is a rare hereditary disturbance of dentin formation. Dentin dysplasia is divided into two main classes based on the clinical and radiographic appearance, type I (DD1/DTDP1) and type II (DD2/DTDP2). Type 1 is referred to as radicular dentin dysplasia and type 2 as coronal dentin dysplasia.

## Parent group
Hereditary dentine disorders

## Classification
Human diseases in ICD-11 classification > 20 Developmental anomalies > Structural developmental anomalies primarily affecting one body system > Structural developmental anomalies of the face, mouth or teeth > LA30  Structural developmental anomalies of teeth and periodontal tissues
Pathway-based classification of diseases > Cellular processes > nt06548  Integrin signaling

## Cross-references
ICD-11: LA30.7
MeSH: D003805 D003784
OMIM: 125400 621440 621559 125420

## References
Singh A et al. Dentin dysplasia type I. BMJ Case Rep 2013:bcr2013009403 (2013) doi:10.1136/bcr-2013-009403
Alfawaz S et al. Recessive oligodontia linked to a homozygous loss-of-function mutation in the SMOC2 gene. Arch Oral Biol 58:462-6 (2013) PMID:23317772 [DTDP1A]
Yang Q et al. A splicing mutation in VPS4B causes dentin dysplasia I. J Med Genet 53:624-33 (2016) PMID:27247351 [DTDP1B]
Xiong F et al. Mutation in SSUH2 Causes Autosomal-Dominant Dentin Dysplasia Type I. Hum Mutat 38:95-104 (2017) PMID:27680507 [DTDP1C]
Rajpar MH et al. Mutation of the signal peptide region of the bicistronic gene DSPP affects translocation to the endoplasmic reticulum and results in defective dentine biomineralization. Hum Mol Genet 11:2559-65 (2002) PMID:12354781 [DTDP2]
